# Blon_0374 regulon

Organism: Bifidobacterium longum subsp. infantis ATCC 15697
Source: RegPrecise 3
Regulator type: Transcription factor
Size: 3 genes in 1 operons
Method: comparative genomics reconstruction; positions are relative to the first gene's start codon

Regulated operons:
Operon Blon_0375-Blon_0376-Blon_0377
  Sites: TAGTTTATGCGCATCAACAC at -106 (score 6.2); TCATTTATGCGCATCAATAT at -52 (score 6.3); ATATTGAAGCGTATAACTAA at -36 (score 4.9)
  Blon_0375: ABC transporter, sugar-binding component
  Blon_0376: ABC transporter, permease component
  Blon_0377: ABC transporter, permease component

Biological process: Carbohydrate metabolism
Regulator family: LacI
Regulator locus tag: Blon_0374
Regulog: Blon_0374 - Bifidobacteriaceae
